Carteolol
Rattus norvegicus, Comparative Toxicogenomics Database, MeSH D002354

Effects on cell and tissue processes:
- Carteolol results in increased regulation of heart rate, in Cardiovascular System (PMID 1660548)
- Carteolol promotes the reaction [Clonidine inhibits the reaction [Phenylephrine results in increased vasoconstriction]], in Mesenteric Arteries (PMID 7479530)
